A human gene variant entry

Variations:
  mutations; OmimVar: 600667

Networks:
  WNT signaling (nt06505)

Diseases:
  Omodysplasia (H02154)

The variant described above: FZD2 mutation
KEGG variant 2535v1, Homo sapiens
Type: Loss of function
Gene: FZD2  frizzled class receptor 2

References:
  Huybrechts Y et al. WNT Signaling and Bone: Lessons From Skeletal Dysplasias and Disorders. Front Endocrinol (Lausanne) 11:165 (2020) PMID:32328030
